# Sivelestat (USAN/INN)
KEGG drug D03788

Properties
  Formula: C20H22N2O7S
  Exact mass: 434.1148
  Mol weight: 434.46

Efficacy
  Anti-inflammatory disease, Elastase inhibitor

Targets
  ELANE

Classification
  Target-based classification of drugs > Peptidases and inhibitors > Serine peptidases > Chymotrypsin family > ELANE

Comment
  Treatment of acute lung injury, Acute respiratory distress syndrome
  Chemical structure group: DG01401
  Product (DG01401): D01918<JP>

Cross-references
  CAS: 127373-66-4
  PubChem: 17397876
  LigandBox: D03788
  NIKKAJI: J464.383F
